Organism: Homo sapiens

Complexes listed under this subunit:
Vascular endothelial growth factor C complex: [this subunit] x2 [ComplexPortal; PMID 14755292, 9233800]

Subunit: VEGFC